N-(5'phosphoribosyl)anthranilate (PRA) isomerase (trpF, PA3113)

Organism: Pseudomonas aeruginosa PAO1
Location: Cytoplasmic
General function: cellular amino acid metabolic process, metabolic process, tryptophan biosynthetic process, tryptophan metabolic process
Specific function: catalytic activity, glutamate racemase activity, phosphoribosylanthranilate isomerase activity